Serotonin transporter activation to depression
Adverse outcome pathway 224, AOP-Wiki

Events in order:
1. Molecular initiating event: Increased, serotonin transporter activity [cellular level]
2. Key event: Increased, intracellular serotonin [cellular level]
3. Key event: Decreased, extracellular serotonin [molecular level]
4. Key event: Increased, packaged serotonin [cellular level]
5. Key event: Inactivated, 5-HTR (serotonin receptors) [molecular level]
6. Key event: Increased, synaptic release [cellular level]
7. Key event: Brain-derived neurotrophic factor (BDNF) gene expression, reduced [molecular level]
8. Key event: Increased, extracellular serotonin [molecular level]
9. Key event: Decreased, neuroplasticity [molecular level]
10. Adverse outcome: Increased, depression [individual level]

Causal links:
- Increased, serotonin transporter activity -> Decreased, extracellular serotonin (adjacent)
- Increased, serotonin transporter activity -> Increased, intracellular serotonin (adjacent)
- Decreased, extracellular serotonin -> Inactivated, 5-HTR (serotonin receptors) (adjacent)
- Increased, intracellular serotonin -> Increased, packaged serotonin (adjacent)
- Inactivated, 5-HTR (serotonin receptors) -> Brain-derived neurotrophic factor (BDNF) gene expression, reduced (adjacent)
- Increased, packaged serotonin -> Increased, synaptic release (adjacent)
- Brain-derived neurotrophic factor (BDNF) gene expression, reduced -> Decreased, neuroplasticity (adjacent)
- Increased, synaptic release -> Increased, extracellular serotonin (adjacent)
- Decreased, neuroplasticity -> Increased, depression (adjacent)

Prototypical stressors: serotonin transporter activation

Regulatory relevance (Increased, depression):
The increase in depression is associated with high suicide rates and a significant socioeconomic impact.